Reaction: UDP-D-glucose + Daidzein <-> UDP + Daidzin (SABIO-RK)

Medicago truncatula: Hexosyltransferases (EC 2.4.1), UGT78G1 (A6XNC6). Source: A functional genomics approach to (iso)flavonoid glycosylation in the model legume Medicago truncatula (PMID 17437063).
  UDP-D-glucose + Daidzein => Daidzin + UDP